# Phosphatidylcholine Biosynthesis PC(9M5/13M5) (SMP0030320, PW031202)

Organism: Homo sapiens
Category: Metabolite Pathway / Metabolic

## Description
Phosphatidylcholines (PC) are a class of phospholipids that incorporate a phosphocholine headgroup into a diacylglycerol backbone. They are the most abundant phospholipid in eukaryotic cell membranes and has both structural and signalling roles. In eukaryotes, there exist two phosphatidylcholine biosynthesis pathways: the Kennedy pathway and the methylation pathway. The Kennedy pathway begins with the direct phosphorylation of free choline into phosphocholine followed by conversion into CDP-choline and subsequently phosphatidylcholine. It is the major synthesis route in animals. The methylation pathway involves the 3 successive methylations of phosphatidylethanolamine to form phosphatidylcholine. The first reaction of the Kennedy pathway involves the cytosol-localized enzyme choline/ethanolamine kinase catalyzing the conversion of choline into phosphocholine. Second, choline-phosphate cytidylyltransferase, localized to the endoplasmic reticulum membrane, catalyzes the conversion of phosphocholine to CDP-choline. Last, choline/ethanolaminephosphotransferase catalyzes phosphatidylcholine biosynthesis from CDP-choline. It requires either magnesium or manganese ions as cofactors. A parallel Kennedy pathway forms phosphatidylethanolamine from ethanolamine - the only difference being a different enzyme, ethanolamine-phosphate cytidylyltransferase, catalyzing the second step. Phosphatidylethanolamine is also synthesized from phosphatidylserine in the mitochondrial membrane by phosphatidylserine decarboxylase. Phosphatidylethanolamine funnels into the methylation pathway in which phosphatidylethanolamine N-methyltransferase (PEMT) then catalyzes three sequential N-methylation steps to convert phosphatidylethanolamine to phosphatidylcholine. PEMT uses S-adenosyl-L-methionine as a methyl donor.

## Proteins
Phosphatidylethanolamine N-methyltransferase (PEMT, Q9UBM1); Phosphatidylserine decarboxylase proenzyme (PISD, Q9UG56); Ethanolamine-phosphate cytidylyltransferase (PCYT2, Q99447); Choline/ethanolaminephosphotransferase 1 (CEPT1, Q9Y6K0); Choline kinase alpha (CHKA, P35790); Choline-phosphate cytidylyltransferase A (PCYT1A, P49585)

## Metabolites
Adenosine diphosphate; Adenosine triphosphate; CDP-Choline; CDP-Ethanolamine; Carbon dioxide; Choline; Cytidine monophosphate; Cytidine triphosphate; DG(9M5/13M5/0:0); Ethanolamine; Hydrogen Ion; O-Phosphoethanolamine; PC(9M5/13M5); PE(9M5/13M5); PE-NMe(9M5/13M5); PE-NMe2(9M5/13M5); PS(9M5/13M5); Phosphorylcholine; Pyrophosphate; S-Adenosylhomocysteine; S-Adenosylmethionine

## Reactions and transport
1. Ethanolamine + Adenosine triphosphate => Adenosine diphosphate + Hydrogen Ion + O-Phosphoethanolamine; catalysed by Choline kinase alpha (CHKA); EC 2.7.1.82
2. Cytidine triphosphate + O-Phosphoethanolamine => CDP-Ethanolamine + Pyrophosphate; catalysed by Ethanolamine-phosphate cytidylyltransferase (PCYT2); EC 2.7.7.14
3. CDP-Ethanolamine + DG(9M5/13M5/0:0) => Cytidine monophosphate + PE(9M5/13M5); catalysed by Choline/ethanolaminephosphotransferase 1 (CEPT1)
4. PE(9M5/13M5) + S-Adenosylmethionine => S-Adenosylhomocysteine + PE-NMe(9M5/13M5); catalysed by Phosphatidylethanolamine N-methyltransferase (PEMT)
5. PE-NMe(9M5/13M5) + S-Adenosylmethionine => S-Adenosylhomocysteine + PE-NMe2(9M5/13M5); catalysed by Phosphatidylethanolamine N-methyltransferase (PEMT); EC 2.1.1.71
6. PE-NMe2(9M5/13M5) + S-Adenosylmethionine => S-Adenosylhomocysteine + PC(9M5/13M5); catalysed by Phosphatidylethanolamine N-methyltransferase (PEMT); EC 2.1.1.71
7. Choline + Adenosine triphosphate => Adenosine diphosphate + Phosphorylcholine; catalysed by Choline kinase alpha (CHKA)
8. Cytidine triphosphate + Phosphorylcholine => CDP-Choline + Pyrophosphate; catalysed by Choline-phosphate cytidylyltransferase A (PCYT1A); EC 2.7.7.15
9. DG(9M5/13M5/0:0) + CDP-Choline => Cytidine monophosphate + PC(9M5/13M5) + Hydrogen Ion; catalysed by Choline/ethanolaminephosphotransferase 1 (CEPT1)
10. PS(9M5/13M5) => Carbon dioxide + PE(9M5/13M5); catalysed by Phosphatidylserine decarboxylase proenzyme (PISD)

## References
PMID 19915674, PMID 22791820, PMID 10893425, PMID 24387990, PMID 24387991, PMID 7918629, PMID 9083101, PMID 14702039